Text mining of the figure suggests these Homo sapiens genes: B4GALT5, LGR4, APC, GSK3B, CTNNB1, CDH11, NRP2, MST1, KLF5, RHO, SHH, PTCH1, GLI1, SMO, SUFU, USP37, PTEN, CCND3
Text mining of the figure suggests these Mus musculus genes: B4galt5, Lgr4, Apc, Gsk3b, Ctnnb1, Cdh11, Nrp2, Mst1, Klf5, Rho, Shh, Ptch1, Gli1, Smo, Sufu, Usp37, Pten, Csl, Ccnd3

Caption: Critical signal transduction pathway networks associated with BCSCs.
Paper: Advances in Biomarkers and Endogenous Regulation of Breast Cancer Stem Cells. Wenmin Chen, et al. Cells. 2022 Oct;11(19):2941. PMC9562239, F1
Pathway figure: Advances in Biomarkers and Endogenous Regulation of Breast Cancer Stem Cells
